Congenital facial palsy with ptosis and velopharyngeal dysfunction
KEGG disease H02594
Category: Nervous system disease

Congenital facial palsy with ptosis and velopharyngeal dysfunction (FPVEPD) is an autosomal dominant disorder caused by mutations in TUBB6, a gene encoding a class V tubulin. Tubulins form microtubules, which are essential for the cytoskeleton and thereby for cell division, differentiation and migration as well as intracellular trafficking.

Genes:
* TUBB6 (tubulin beta 6 class V)

Pathways:
* Gap junction (hsa04540)

Networks:
* Regulation of kinetochore-microtubule interactions (nt06515)
* Cytoskeleton in neurons (nt06541)

Classification:
* Human diseases in ICD-11 classification > 08 Diseases of the nervous system > Disorders of nerve root, plexus or peripheral nerves > Disorders of cranial nerves > 8B8Y  Other specified disorders of cranial nerves
* Pathway-based classification of diseases > Cellular processes > nt06515  Regulation of kinetochore-microtubule interactions
* Pathway-based classification of diseases > Cellular processes > nt06541  Cytoskeleton in neurons

Cross-references:
* ICD-11: 8B8Y
* MeSH: D005158
* OMIM: 617732

References:
* Fazeli W et al. A TUBB6 mutation is associated with autosomal dominant non-progressive congenital facial palsy, bilateral ptosis and velopharyngeal dysfunction. Hum Mol Genet 26:4055-4066 (2017) doi:10.1093/hmg/ddx296
